Pathway figure: Coal tar induces AHR-dependent skin barrier repair in atopic dermatitis
Paper: Coal tar induces AHR-dependent skin barrier repair in atopic dermatitis. Ellen H. van den Bogaard, et al. J Clin Invest. 2013 Feb 1;123(2):917-927. PMC3561798, F6
Candidate Homo sapiens genes, from OCR of the figure and alias matching: COA1, STAT6, AHR, IL4R, JAK1, JAK3, PTPN1, ARNT, CCL26, HRNR, FLG, IVL

Caption: Th2 cytokines IL-4 and IL-13 activate the STAT6 signaling cascade, leading to downregulated expression of epidermal differentiation proteins, induction of the eosinophilic chemoattractant CCL26, and histopathological features such as spongiosis and apoptosis. Under normal conditions, PTPN1 dephosphorylates STAT6, resulting in a regulatory feedback loop. However, oxidative stress caused by Th2 cytokines inactivates PTPN1, leading to sustained STAT6 signaling. Coal tar–mediated activation of the AHR signaling pathway leads to enhanced epidermal differentiation and possible improvement of epidermal barrier function, thereby attenuating allergen exposure and reducing inflammatory cues. Importantly, coal tar activates the AHR/NRF2 signaling pathway, enabling detoxification of reactive oxygen species. This may prevent the oxidative inactivation of PTPN1 and lead to decreased STAT6 signaling, normalization of skin barrier protein expression, and downregulation of CCL26 expression.
